EC 3.4.22.27: cathepsin S (BRENDA) (part 3 of 19)
Reaction: similar to cathepsin L, but with much less activity on Z-Phe-Arg-/-NHMec, and additional information activity on the Z-Val-Val-Arg-/- compound

Substrates and products (continued):
- GRWH-norleucine-VGLRWE-Lys(2,4-dinitrophenyl)-D-Arg-NH2 + H2O -> GRWH-norleucine-VG + LRWE-Lys(2,4-dinitrophenyl)-D-Arg-NH2; Homo sapiens [Luetzner 2008]
- GRWHDVGLRWE-Lys(2,4-dinitrophenyl)-D-Arg-NH2 + H2O -> GRWHDVG + LRWE-Lys(2,4-dinitrophenyl)-D-Arg-NH2; Homo sapiens [Luetzner 2008]
- GRWHFVGLRWE-Lys(2,4-dinitrophenyl)-D-Arg-NH2 + H2O -> GRWHFVG + LRWE-Lys(2,4-dinitrophenyl)-D-Arg-NH2; Homo sapiens [Luetzner 2008]
- GRWHGVGLRWE-Lys(2,4-dinitrophenyl)-D-Arg-NH2 + H2O -> GRWHGVG + LRWE-Lys(2,4-dinitrophenyl)-D-Arg-NH2; Homo sapiens [Luetzner 2008]
- GRWHIVGLRWE-Lys(2,4-dinitrophenyl)-D-Arg-NH2 + H2O -> GRWHIVGL + RWE-Lys(2,4-dinitrophenyl)-D-Arg-NH2; Homo sapiens [Luetzner 2008]
- GRWHKFSVRWE + H2O -> ?; Homo sapiens [Rueckrich 2006]
- GRWHKISVRWE + H2O -> ?; Homo sapiens [Rueckrich 2006]
- GRWHKLSVRWE + H2O -> ?; Homo sapiens [Rueckrich 2006]
- GRWHKVGLRWE-Lys(2,4-dinitrophenyl)-D-Arg-NH2 + H2O -> GRWHKVG + LRWE-Lys(2,4-dinitrophenyl)-D-Arg-NH2; Homo sapiens [Luetzner 2008]
- GRWHKVSVRWE + H2O -> GRWHKVS + VRWE; Homo sapiens [Rueckrich 2006]
- GRWHPVGLRWE-Lys(2,4-dinitrophenyl)-D-Arg-NH2 + H2O -> GRWHPVG + LRWE-Lys(2,4-dinitrophenyl)-D-Arg-NH2; Homo sapiens [Luetzner 2008]
- GRWHT-norleucine-GLRWE-Lys(2,4-dinitrophenyl)-D-Arg-NH2 + H2O -> GRWHT-norleucine-G + LRWE-Lys(2,4-dinitrophenyl)-D-Arg-NH2; Homo sapiens [Luetzner 2008]
- GRWHTDGLRWE-Lys(2,4-dinitrophenyl)-D-Arg-NH2 + H2O -> GRWHTDG + LRWE-Lys(2,4-dinitrophenyl)-D-Arg-NH2; Homo sapiens [Luetzner 2008]
- GRWHTFGLRWE-Lys(2,4-dinitrophenyl)-D-Arg-NH2 + H2O -> GRWHTFG + LRWE-Lys(2,4-dinitrophenyl)-D-Arg-NH2; Homo sapiens [Luetzner 2008]
- GRWHTGGLRWE-Lys(2,4-dinitrophenyl)-D-Arg-NH2 + H2O -> GRWHTGG + LRWE-Lys(2,4-dinitrophenyl)-D-Arg-NH2; Homo sapiens [Luetzner 2008]
- GRWHTIGLRWE-Lys(2,4-dinitrophenyl)-D-Arg-NH2 + H2O -> GRWHTIG + LRWE-Lys(2,4-dinitrophenyl)-D-Arg-NH2; Homo sapiens [Luetzner 2008]
- GRWHTKGLRWE-Lys(2,4-dinitrophenyl)-D-Arg-NH2 + H2O -> GRWHTKG + LRWE-Lys(2,4-dinitrophenyl)-D-Arg-NH2; Homo sapiens [Luetzner 2008]
- GRWHTMGLRWE-Lys(2,4-dinitrophenyl)-D-Arg-NH2 + H2O -> GRWHTMG + LRWE-Lys(2,4-dinitrophenyl)-D-Arg-NH2; Homo sapiens [Luetzner 2008]
- GRWHTPGLRWE-Lys(2,4-dinitrophenyl)-D-Arg-NH2 + H2O -> GRWHTPG + LRWE-Lys(2,4-dinitrophenyl)-D-Arg-NH2; Homo sapiens [Luetzner 2008]
- GRWHTTGLRWE-Lys(2,4-dinitrophenyl)-D-Arg-NH2 + H2O -> GRWHTTG + LRWE-Lys(2,4-dinitrophenyl)-D-Arg-NH2; Homo sapiens [Luetzner 2008]
- GRWHTV-norleucine-LRWE-Lys(2,4-dinitrophenyl)-D-Arg-NH2 + H2O -> GRWHTV-norleucine + LRWE-Lys(2,4-dinitrophenyl)-D-Arg-NH2; Homo sapiens [Luetzner 2008]
- GRWHTVDLRWE-Lys(2,4-dinitrophenyl)-D-Arg-NH2 + H2O -> GRWHTVD + LRWE-Lys(2,4-dinitrophenyl)-D-Arg-NH2; Homo sapiens [Luetzner 2008]
- GRWHTVFLRWE-Lys(2,4-dinitrophenyl)-D-Arg-NH2 + H2O -> GRWHTVF + LRWE-Lys(2,4-dinitrophenyl)-D-Arg-NH2; Homo sapiens [Luetzner 2008]
- GRWHTVG-citrulline-RWE-Lys(2,4-dinitrophenyl)-D-Arg-NH2 + H2O -> GRWHTVG + citrulline-RWE-Lys(2,4-dinitrophenyl)-D-Arg-NH2; Homo sapiens [Luetzner 2008]
- GRWHTVG-norleucine-RWE-Lys(2,4-dinitrophenyl)-D-Arg-NH2 + H2O -> GRWHTVG + norleucine-RWE-Lys(2,4-dinitrophenyl)-D-Arg-NH2; Homo sapiens [Luetzner 2008]
- GRWHTVGFRWE-Lys(2,4-dinitrophenyl)-D-Arg-NH2 + H2O -> GRWHTVG + FRWE-Lys(2,4-dinitrophenyl)-D-Arg-NH2; Homo sapiens [Luetzner 2008]
- GRWHTVGIRWE-Lys(2,4-dinitrophenyl)-D-Arg-NH2 + H2O -> GRWHTVG + IRWE-Lys(2,4-dinitrophenyl)-D-Arg-NH2; Homo sapiens [Luetzner 2008]
- GRWHTVGKRWE-Lys(2,4-dinitrophenyl)-D-Arg-NH2 + H2O -> GRWHTVG + KRWE-Lys(2,4-dinitrophenyl)-D-Arg-NH2; Homo sapiens [Luetzner 2008]
- GRWHTVGLDWE-Lys(2,4-dinitrophenyl)-D-Arg-NH2 + H2O -> GRWHTVG + LDWE-Lys(2,4-dinitrophenyl)-D-Arg-NH2; Homo sapiens [Luetzner 2008]
- GRWHTVGLFWE-Lys(2,4-dinitrophenyl)-D-Arg-NH2 + H2O -> GRWHTVG + LFWE-Lys(2,4-dinitrophenyl)-D-Arg-NH2; Homo sapiens [Luetzner 2008]
- GRWHTVGLHWE-Lys(2,4-dinitrophenyl)-D-Arg-NH2 + H2O -> GRWHTVG + LHWE-Lys(2,4-dinitrophenyl)-D-Arg-NH2; Homo sapiens [Luetzner 2008]
- GRWHTVGLIWE-Lys(2,4-dinitrophenyl)-D-Arg-NH2 + H2O -> GRWHTVG + LIWE-Lys(2,4-dinitrophenyl)-D-Arg-NH2; Homo sapiens [Luetzner 2008]
- GRWHTVGLKWE-Lys(2,4-dinitrophenyl)-D-Arg-NH2 + H2O -> GRWHTVG + LKWE-Lys(2,4-dinitrophenyl)-D-Arg-NH2; Homo sapiens [Luetzner 2008]
- GRWHTVGLPWE-Lys(2,4-dinitrophenyl)-D-Arg-NH2 + H2O -> GRWHTVG + LPWE-Lys(2,4-dinitrophenyl)-D-Arg-NH2; Homo sapiens [Luetzner 2008]
- GRWHTVGLQWE-Lys(2,4-dinitrophenyl)-D-Arg-NH2 + H2O -> GRWHTVG + LQWE-Lys(2,4-dinitrophenyl)-D-Arg-NH2; Homo sapiens [Luetzner 2008]
- GRWHTVGLRDE-Lys(2,4-dinitrophenyl)-D-Arg-NH2 + H2O -> GRWHTVG + LRDE-Lys(2,4-dinitrophenyl)-D-Arg-NH2; Homo sapiens [Luetzner 2008]
- GRWHTVGLRFE-Lys(2,4-dinitrophenyl)-D-Arg-NH2 + H2O -> GRWHTVG + LRFE-Lys(2,4-dinitrophenyl)-D-Arg-NH2; Homo sapiens [Luetzner 2008]
- GRWHTVGLRGE-Lys(2,4-dinitrophenyl)-D-Arg-NH2 + H2O -> GRWHTVG + LRGE-Lys(2,4-dinitrophenyl)-D-Arg-NH2; Homo sapiens [Luetzner 2008]
- GRWHTVGLRHE-Lys(2,4-dinitrophenyl)-D-Arg-NH2 + H2O -> GRWHTVG + LRHE-Lys(2,4-dinitrophenyl)-D-Arg-NH2; Homo sapiens [Luetzner 2008]
- GRWHTVGLRIE-Lys(2,4-dinitrophenyl)-D-Arg-NH2 + H2O -> GRWHTVG + LRIE-Lys(2,4-dinitrophenyl)-D-Arg-NH2; Homo sapiens [Luetzner 2008]
- GRWHTVGLRKE-Lys(2,4-dinitrophenyl)-D-Arg-NH2 + H2O -> GRWHTVG + LRKE-Lys(2,4-dinitrophenyl)-D-Arg-NH2; Homo sapiens [Luetzner 2008]
- GRWHTVGLRRE-Lys(2,4-dinitrophenyl)-D-Arg-NH2 + H2O -> GRWHTVG + LRRE-Lys(2,4-dinitrophenyl)-D-Arg-NH2; Homo sapiens [Luetzner 2008]
- GRWHTVGLRWE-Lys(2,4-dinitrophenyl)-D-Arg-NH2 -> GRWHTVG + LRWE-Lys(2,4-dinitrophenyl)-D-Arg-NH2 (specific substrate for CatS); Homo sapiens [Luetzner 2008]
- GRWHTVGRRWE-Lys(2,4-dinitrophenyl)-D-Arg-NH2 + H2O -> GRWHTVG + RRWE-Lys(2,4-dinitrophenyl)-D-Arg-NH2; Homo sapiens [Luetzner 2008]
- GRWHTVGVRWE-Lys(2,4-dinitrophenyl)-D-Arg-NH2 + H2O -> GRWHTVG + VRWE-Lys(2,4-dinitrophenyl)-D-Arg-NH2; Homo sapiens [Luetzner 2008]
- GRWHTVILRWE-Lys(2,4-dinitrophenyl)-D-Arg-NH2 + H2O -> GRWHTVI + LRWE-Lys(2,4-dinitrophenyl)-D-Arg-NH2; Homo sapiens [Luetzner 2008]
- GRWHTVKLRWE-Lys(2,4-dinitrophenyl)-D-Arg-NH2 + H2O -> GRWHTVK + LRWE-Lys(2,4-dinitrophenyl)-D-Arg-NH2; Homo sapiens [Luetzner 2008]
- GRWHTVPLRWE-Lys(2,4-dinitrophenyl)-D-Arg-NH2 + H2O -> GRWHTVP + LRWE-Lys(2,4-dinitrophenyl)-D-Arg-NH2; Homo sapiens [Luetzner 2008]
- GRWHTVQLRWE-Lys(2,4-dinitrophenyl)-D-Arg-NH2 + H2O -> GRWHTVQ + LRWE-Lys(2,4-dinitrophenyl)-D-Arg-NH2; Homo sapiens [Luetzner 2008]
- GRWHTVTLRWE-Lys(2,4-dinitrophenyl)-D-Arg-NH2 + H2O -> GRWHTVT + LRWE-Lys(2,4-dinitrophenyl)-D-Arg-NH2; Homo sapiens [Luetzner 2008]
- GRWHVVGLRWE-Lys(2,4-dinitrophenyl)-D-Arg-NH2 + H2O -> GRWHVVG + LRWE-Lys(2,4-dinitrophenyl)-D-Arg-NH2; Homo sapiens [Luetzner 2008]
- haemoglobin + H2O -> ?; Bos taurus [Kirschke 1989]
- Hemoglobin + H2O -> ?; Homo sapiens [Liu 2004]
- Ii protein + H2O -> Ii fragments; Homo sapiens [Gustin 2005]
- Ii protein + H2O -> Ii fragments (Ii invariant chain); Mus musculus, Mus musculus C57BL/6 [Beers 2005]
- insulin + H2O -> ?; Homo sapiens [Liu 2004]
- L-Leu-Leu-Arg-7-amido-4-methylcoumarin + H2O -> L-Leu-Leu-Arg + 7-amino-4-methylcoumarin; Homo sapiens [Irie 2008b]
- laminin-5 + H2O -> laminin-5 gamma-2 fragments (degradation; product: bioactive gamma2-fragments of 100 kDa, 80 kDa, and 50 kDa); Homo sapiens [Wang 2006]
- leupeptin-induced peptide LIP10 + H2O -> ?; Mus musculus [Liu 2004]
- MHC class II-associated invariant chain Ii + H2O -> ? (degradation); Mus musculus [Boes 2005]
- MHCII-class assosciated invariant chain li + H2O -> class II invariant chain peptide fragments; Homo sapiens [Chang 2007]
- myelin basic protein + H2O -> ?; Homo sapiens [Liu 2004]
- N-[(1S)-1-[1-[(1S)-1-cyanopentyl]-1H-1,2,3-triazol-4-yl]-1,2-dimethylpropyl]benzamide + H2O -> ?; Homo sapiens [Patterson 2006]
- N-benzyloxycarbonyl-L-Phe-Arg-7-amido-4-methylcoumarin + H2O -> N-benzyloxycarbonyl-L-Phe-Arg + 7-amino-4-methylcoumarin; Homo sapiens [Coppini 2010]
- N-benzyloxycarbonyl-Phe-Arg-4-nitroanilide + H2O -> N-benzyloxycarbonyl-Phe-Arg + 4-nitroaniline; Sciaenops ocellatus [Sun 2016]
- o-aminobenzoic acid-Ala-Thr-Pro-Leu-Leu-Met-Gln-(N-[2,4-dinitrophenyl]ethylenediamine) + H2O -> o-aminobenzoic acid-Ala-Thr-Pro-Leu-Leu + Met-Gln-(N-[2,4-dinitrophenyl]ethylenediamine) (product: 80% cleavage site, 20% cleavage site: o-aminobenzoic acid-Ala-Thr-Pro-Leu-Leu-Met + Gln-(N-[2,4-dinitrophenyl]ethylenediamine)); Homo sapiens [Oliveira 2010]
- o-aminobenzoic acid-Gly-Arg-Leu-Asp-Lys-Leu-Gln-(N-[2,4-dinitrophenyl]ethylenediamine) + H2O -> o-aminobenzoic acid-Gly-Arg-Leu-Asp + Lys-Leu-Gln-(N-[2,4-dinitrophenyl]ethylenediamine); Homo sapiens [Oliveira 2010]
- o-aminobenzoic acid-Gly-Phe-Phe-Val-Thr-Thr-Pro-Gln-(N-[2,4-dinitrophenyl]ethylenediamine) + H2O -> o-aminobenzoic acid-Gly-Phe-Phe + Val-Thr-Thr-Pro-Gln-(N-[2,4-dinitrophenyl]ethylenediamine); Homo sapiens [Oliveira 2010]
- o-aminobenzoic acid-His-Leu-Val-Glu-Ala-Gln-(N-[2,4-dinitrophenyl]ethylenediamine) + H2O -> o-aminobenzoic acid-His-Leu-Val-Glu + Ala-Gln-(N-[2,4-dinitrophenyl]ethylenediamine); Homo sapiens [Oliveira 2010]
- o-aminobenzoic acid-His-Leu-Val-Glu-Ala-Leu-Tyr-Gln-(N-[2,4-dinitrophenyl]ethylenediamine) + H2O -> o-aminobenzoic acid-His-Leu-Val-Glu + Ala-Leu-Tyr-Gln-(N-[2,4-dinitrophenyl]ethylenediamine) (product: 56% cleavage site, 44% cleavage site: o-aminobenzoic acid-His-Leu-Val-Glu-Ala-Leu + Tyr-Gln-(N-[2,4-dinitrophenyl]ethylenediamine)); Homo sapiens [Oliveira 2010]
- o-aminobenzoic acid-Leu-Arg-Met-Lys-Leu-Pro-Gln-(N-[2,4-dinitrophenyl]ethylenediamine) + H2O -> o-aminobenzoic acid-Leu-Arg-Met-Lys + Leu-Pro-Gln-(N-[2,4-dinitrophenyl]ethylenediamine) (product: 74% cleavage site, 26% cleavage site: o-aminobenzoic acid-Leu-Arg + Met-Lys-Leu-Pro-Gln-(N-[2,4-dinitrophenyl]ethylenediamine)); Homo sapiens [Oliveira 2010]
- o-aminobenzoic acid-Leu-Gln-Leu-Glu-Asn-Leu-Gln-(N-[2,4-dinitrophenyl]ethylenediamine) + H2O -> o-aminobenzoic acid-Leu-Gln + Leu-Glu-Asn-Leu-Gln-(N-[2,4-dinitrophenyl]ethylenediamine) (product: 57% cleavage site, 42% cleavage site: o-aminobenzoic acid-Leu-Gln-Leu-Glu + Asn-Leu-Gln-(N-[2,4-dinitrophenyl]ethylenediamine)); Homo sapiens [Oliveira 2010]
- o-aminobenzoic acid-Leu-Glu-Gln-(N-[2,4-dinitrophenyl]ethylenediamine) + H2O -> o-aminobenzoic acid-Leu-Glu + Gln-(N-[2,4-dinitrophenyl]ethylenediamine); Homo sapiens [Oliveira 2010]
- o-aminobenzoic acid-Leu-Phe-Glu-Lys-Gln-N-(2,4-dinitrophenyl)ethylendiamine + H2O -> o-aminobenzoic acid-Leu-Phe + Glu-Lys-Gln-N-(2,4-dinitrophenyl)ethylendiamine; Homo sapiens [Coppini 2010]
- o-aminobenzoic acid-Leu-Tyr-Leu-Val-Cys-Gly-Gln-(N-[2,4-dinitrophenyl]ethylenediamine) + H2O -> o-aminobenzoic acid-Leu-Tyr-Leu + Val-Cys-Gly-Gln-(N-[2,4-dinitrophenyl]ethylenediamine) (product: 70% cleavage site, 30% cleavage site: o-aminobenzoic acid-Leu-Tyr + Leu-Val-Cys-Gly-Gln-(N-[2,4-dinitrophenyl]ethylenediamine)); Homo sapiens [Oliveira 2010]
- o-aminobenzoic acid-Lys-Pro-Pro-Val-Val-Leu-Leu-Pro-Asp-Gln-N-(2,4-dinitrophenyl)ethylendiamine + H2O -> o-aminobenzoic acid-Lys-Pro-Pro-Val-Val-Leu + Leu-Pro-Asp-Gln-N-(2,4-dinitrophenyl)ethylendiamine; Homo sapiens [Coppini 2010]
- o-aminobenzoic acid-Lys-Pro-Val-Ser-Thr-Glu-Gln-Leu-Ala-Gln-N-(2,4-dinitrophenyl)ethylendiamine + H2O -> o-aminobenzoic acid-Lys-Pro-Val-Ser + Thr-Glu-Gln-Leu-Ala-Gln-N-(2,4-dinitrophenyl)ethylendiamine; Homo sapiens [Coppini 2010]
- o-aminobenzoic acid-Phe-Val-Asn-Gln-His-Leu-Gln-(N-[2,4-dinitrophenyl]ethylenediamine) + H2O -> o-aminobenzoic acid-Phe-Val-Asn + Gln-His-Leu-Gln-(N-[2,4-dinitrophenyl]ethylenediamine) (product: 69% cleavage site, 31% cleavage site: o-aminobenzoic acid-Glu-Val + Asn-Gln-His-Leu-Gln-(N-[2,4-dinitrophenyl]ethylenediamine)); Homo sapiens [Oliveira 2010]
- o-aminobenzoic acid-Ser-Arg-His-Ser-Leu-Glu-Gln-(N-[2,4-dinitrophenyl]ethylenediamine) + H2O -> o-aminobenzoic acid-Ser-Arg-His-Ser-Leu-Glu + Gln-(N-[2,4-dinitrophenyl]ethylenediamine); Homo sapiens [Oliveira 2010]
- o-aminobenzoic acid-Val-Leu-Phe-Glu-Lys-Gln-N-(2,4-dinitrophenyl)ethylendiamine + H2O -> o-aminobenzoic acid-Val-Leu-Phe + Glu-Lys-Gln-N-(2,4-dinitrophenyl)ethylendiamine; Homo sapiens [Coppini 2010]
- o-aminobenzoic acid-Val-Leu-Phe-Glu-Lys-Lys-Val-Tyr-Leu-Gln-N-(2,4-dinitrophenyl)ethylendiamine + H2O -> o-aminobenzoic acid-Val-Leu-Phe-Glu-Lys-Lys-Val-Tyr + Leu-Gln-N-(2,4-dinitrophenyl)ethylendiamine; Homo sapiens [Coppini 2010]
- Oxidized insulin B-chain + H2O -> ? (major cleavage sites: Glu13-Ala14, Leu17-Val18 and Phe25-Tyr26. Minor cleavage sites: Asn3-Gln4, Ser9-His10 and Leu15-Tyr16); Bos taurus [Brömme 1989]
- plasminogen + H2O -> ? (product: cleavage occurs at the Leu469-Leu470 peptide bond resulting in 2 fragments: 60000 Da and 38000 Da); Homo sapiens [Coppini 2010]
- pro-dipeptidyl peptidase I + H2O i.e. cathepsin C, less efficient activation than with cathepsin L; products: (not stated); Homo sapiens [Dahl 2001]
- tert-butyloxycarbonyl-Phe-Leu-Arg-7-amido-4-methylcoumarin + H2O -> tert-butyloxycarbonyl-Phe-Leu-Arg + 7-amino-4-methylcoumarin; Bos taurus [Brömme 1989]
- tert-butyloxycarbonyl-Phe-Phe-Arg-7-amido-4-methylcoumarin + H2O -> tert-butyloxycarbonyl-Phe-Phe-Arg + 7-amino-4-methylcoumarin; Bos taurus, Homo sapiens [Brömme 1989, Brömme 1993]
- Val-Arg-coumarin + H2O -> ?; Homo sapiens [Cywin 2003]
- Z-Leu-Arg-7-amido-4-methylcoumarin + H2O -> Z-Leu-Arg + 7-amino-4-methylcoumarin; Homo sapiens [Cheng 2008]
- Z-Leu-Leu-Arg-7-amido-4-methylcoumarin + H2O -> Z-Leu-Leu-Arg + 7-amino-4-methylcoumarin; Homo sapiens, Mus musculus, Rattus norvegicus [Irie 2008a, Irie 2008c, Irie 2008d]
- Z-Phe-Arg-AMC + H2O -> ?; Paralichthys olivaceus [Kim 2010]
- Z-Val-Val-Arg-7-amido-4-methylcoumarin + H2O -> Z-Val-Val-Arg + 7-amino-4-methylcoumarin; Mus musculus [Williams 2009]
- Z-Val-Val-Arg-AMC + H2O -> ?; Paralichthys olivaceus [Kim 2010]

Metals and ions:
- CoCl2 (decreased activity); Paralichthys olivaceus [Kim 2010]
- HgCl2 (decreased activity); Paralichthys olivaceus [Kim 2010]
- Na+ (almost twofold activation in the presence of 1.0 M NaCl, pH 6.5); Homo sapiens [Oliveira 2010]
- Zn2+ (bound at the active site, structure and ligand overview); Homo sapiens [Tully 2006a]

Activators (+):
- IFN-gamma and interleukin-1beta induce cathepsin S expression in smooth muscle plasma membranes; Homo sapiens [Cheng 2006]
- cathepsin expression is not increased by nicotin treatment (10 mg/kg); Mus musculus [Akahoshi 2007]
- interferon gamma induces CatS expression; Homo sapiens [Liu 2004]
- recombinant CatS is activated in 100 mM sodium acetate, pH 5.5 containing 1 mM EDTA and 2 mM dithiothreitol for 30 min at 37°C; Homo sapiens [Markt 2008]
- treatment with taxol and cisplatin do not induces CatS expression; Homo sapiens [Seo 2009]
- As2O3 (produces reactive oxygen species, also induces CatS expression); Homo sapiens [Seo 2009]
- bleomycin (produces reactive oxygen species, also induces CatS expression); Homo sapiens [Seo 2009]
- Brij 35 (0.011% slight increases (over 10%)); Paralichthys olivaceus [Kim 2010]
- dithiothreitol (0.5 mM); Rattus norvegicus [Clark 2007]
- dithiothreitol (the presence of 0.2 mM dithiothreitol is required to maintain cathepsin activity); Ovis aries [Polyakova 2009]
- H2O2 (produces reactive oxygen species, also induces CatS expression); Homo sapiens [Seo 2009]
- IFN-gamma; Mus musculus [de Nooijer 2009]
- interferon-gamma; Homo sapiens [Seo 2009]
- kainate (kainate treatment (15 mg/kg) induces a 3.3fold increased cathepsin S expression); Mus musculus [Akahoshi 2007]
- Ozone (cathepsin S levels peak 3 h after ozone exposure in bronchoalveolar lavage cells); Mus musculus [Williams 2009]
- radiation (radiation induced production of CatS at both the mRNA and protein level and increased its protease activity, that IFN regulatory factor-1 is the critical transcriptional mediator of interferon-gamma-dependent CatS production after radiation, treatment with as little as 0.5 Gy of radiation induces CatS mRNA, the highest levels are induced in response to treatment with 10 Gy of radiation); Homo sapiens [Seo 2009]
- TNF-alpha (cathepsin S can be upregulated by TNF-alpha in endothelial cells and cathepsin S induces endothelial cell motility, invasion and migration); Mus musculus [Williams 2009]
- Triton X-100 (slight increases (over 10%)); Paralichthys olivaceus [Kim 2010]
- Tween 20 (0.01%, slight increases (over 10%)); Paralichthys olivaceus [Kim 2010]

Inhibitors (-):
- analysis of inhibition mechanisms and binding to the active site; design and synthesis of arylaminoethyl amides as noncovalent inhibitors of cathepsin S, overview; Homo sapiens [Liu 2005]
- design and synthesis of a near-infrared quenched activity-based probes (qABP) that selectively target cathepsin S which is highly expressed in immune cells, green-fluorescent pan-reactive cysteine cathepsin qABP in dual color labeling studies in bone marrow-derived immune cells, and identification of vesicles containing exclusively cathepsin S activity, method optimization and evaluation, overview. The high degree of selectivity is retained both in vitro and in vivo; Mus musculus [Oresic Bender 2015]
- diverse arylaminoethyl amides as noncovalent inhibitors of cathepsin S with IC50 in the nanomolar range, optimization of P1 and N-aryl, binding specificities of positions P1 and P2, and of subsite S1, overview; Mus musculus [Alper 2006]
- effect of cathepsin S inhibition on bronchoalveolar lavage fluid cytokines: inhibition reduces ozone-induced interleukin-6 levels at 3 h and 20-24 h and TNF-alpha levels are inhibited at 20-24 h; Mus musculus [Williams 2009]
- inhibitory potential in vivo on Ii degradation in JY cells; Homo sapiens [Gustin 2005]
- no inhibition by proteasome inhibitors; Mus musculus [Shen 2004]
- reversible inhibition by a dipeptide-nitrile inhibitor; Homo sapiens [Liu 2004]
- synthesis and evaluation of heterocyclic arylaminoethyl amides as noncovalent inhibitors of cathepsin S, binding specificities of positions P1-P3 and of subsite S3, overview; Homo sapiens [Tully 2006a]
- (2R)-1-[3-[3-[[2-(4-fluoropiperidin-1-yl)ethyl]sulfanyl]-4-(trifluoromethyl)phenyl]-5-(methylsulfonyl)-4,5,6,7-tetrahydro-1H-pyrazolo[4,3-c]pyridin-1-yl]-3-(piperidin-1-yl)propan-2-ol; Homo sapiens [Wiener 2010a]
- (2R)-2-(2-cyclohexylethyl)-N-[(1S)-1-methyl-2-[[4-(trifluoromethoxy)phenyl]amino]ethyl]-4-morpholin-4-yl-4-oxobutanamide; Homo sapiens [Chatterjee 2007]
- (2R)-2-(2-cyclopentylethyl)-4-morpholin-4-yl-4-oxo-N-[(1S)-3-phenyl-1-([[4-(trifluoromethoxy)phenyl]amino]methyl)propyl]butanamide; Homo sapiens [Chatterjee 2007]
- (2R)-2-(2-cyclopentylethyl)-N-[(1S)-2-methyl-1-([[4-(trifluoromethoxy)phenyl]amino]methyl)propyl]-4-morpholin-4-yl-4-oxobutanamide; Homo sapiens [Chatterjee 2007]
- (2R)-2-([4-[(2-chloro-5-[5-(methylsulfonyl)-1-[3-(morpholin-4-yl)propyl]-4,5,6,7-tetrahydro-1H-pyrazolo[4,3-c]pyridin-3-yl]phenyl)ethynyl]benzyl]amino)-2-phenylethanol; Homo sapiens [Ameriks 2009b]
- (2R)-2-(cyclohexylmethyl)-4-morpholin-4-yl-4-oxo-N-(2-[[4-(trifluoromethoxy)phenyl]amino]ethyl)butanamide; Homo sapiens [Chatterjee 2007]
- (2R)-2-(cyclohexylmethyl)-4-morpholin-4-yl-4-oxo-N-[(1R)-1-([[4-(trifluoromethoxy)phenyl]amino]methyl)butyl]butanamide; Homo sapiens [Chatterjee 2007]
- (2R)-2-(cyclohexylmethyl)-4-morpholin-4-yl-4-oxo-N-[(1R)-1-([[4-(trifluoromethoxy)phenyl]amino]methyl)propyl]butanamide; Homo sapiens [Chatterjee 2007]
- (2R)-2-(cyclohexylmethyl)-4-morpholin-4-yl-4-oxo-N-[(1R)-1-phenyl-2-[[4-(trifluoromethoxy)phenyl]amino]ethyl]butanamide; Homo sapiens [Chatterjee 2007]
- (2R)-2-(cyclohexylmethyl)-4-morpholin-4-yl-4-oxo-N-[(1R)-3-phenyl-1-([[4-(trifluoromethoxy)phenyl]amino]methyl)propyl]butanamide; Homo sapiens [Chatterjee 2007]
- (2R)-2-(cyclohexylmethyl)-N-[(1R)-1-methyl-2-[[4-(trifluoromethoxy)phenyl]amino]ethyl]-4-morpholin-4-yl-4-oxobutanamide; Homo sapiens [Chatterjee 2007]
- (2R)-2-(cyclohexylmethyl)-N-[(1R)-2-methyl-1-([[4-(trifluoromethoxy)phenyl]amino]methyl)propyl]-4-morpholin-4-yl-4-oxobutanamide; Homo sapiens [Chatterjee 2007]
- (2R)-2-(cyclohexylmethyl)-N-[2-[(4-fluorophenyl)amino]ethyl]-4-morpholin-4-yl-4-oxobutanamide; Homo sapiens [Chatterjee 2007]
- (2R)-2-(cyclopentylmethyl)-4-morpholin-4-yl-4-oxo-N-[(1S)-1-([[4-(trifluoromethoxy)phenyl]amino]methyl)butyl]butanamide; Homo sapiens [Chatterjee 2007]
- (2R)-2-(cyclopentylmethyl)-N-[(1S)-1-methyl-2-[[4-(trifluoromethoxy)phenyl]amino]ethyl]-4-morpholin-4-yl-4-oxobutanamide; Homo sapiens [Chatterjee 2007]
- (2R)-2-(cyclopentylmethyl)-N-[(1S)-2-methyl-1-([[4-(trifluoromethoxy)phenyl]amino]methyl)propyl]-4-morpholin-4-yl-4-oxobutanamide; Homo sapiens [Chatterjee 2007]
- (2R)-2-[4'-(1-azabicyclo[2.2.2]oct-4-yl)-1,1'-biphenyl-3-yl]-N-(cyanomethyl)-4-methylpentanamide (IC50: 1991 nM); Homo sapiens [Robichaud 2003]
- (2R)-2-[4'-(4-tert-butylpiperazin-1-yl)-1,1'-biphenyl-3-yl]-N-(cyanomethyl)-4-methylpentanamide (IC50: 8340 nM); Homo sapiens [Robichaud 2003]
- (2R)-2-[4'-[1-(2-amino-2-methylpropyl)piperidin-4-yl]-1,1'-biphenyl-3-yl]-N-(cyanomethyl)-4-methylpentanamide (IC50: 1427 nM); Homo sapiens [Robichaud 2003]
- (2R)-2-[[(1S)-1-(4-bromophenyl)-2,2,2-trifluoroethyl]amino]-N-(1-cyanocyclopropyl)-3-(methylsulfanyl)propanamide; Homo sapiens [Gauthier 2007]
- (2R)-2-benzyl-N-[(1S)-1-methyl-2-[[4-(trifluoromethoxy)phenyl]amino]ethyl]-4-morpholin-4-yl-4-oxobutanamide; Homo sapiens [Chatterjee 2007]
- (2R)-4-dimethyl-N-[(1S)-1-methyl-2-[[4-(trifluoromethoxy)phenyl]amino]ethyl]-2-(2-morpholin-4-yl-2-oxoethyl)pentanamide; Homo sapiens [Chatterjee 2007]
- (2R)-4-morpholin-4-yl-4-oxo-2-(2-phenylethyl)-N-[(1S)-1-([[4-(trifluoromethoxy)phenyl]amino]methyl)propyl]butanamide; Homo sapiens [Chatterjee 2007]
- (2R)-5-dimethyl-N-[(1S)-1-methyl-2-[[4-(trifluoromethoxy)phenyl]amino]ethyl]-2-(2-morpholin-4-yl-2-oxoethyl)hexanamide; Homo sapiens [Chatterjee 2007]
- (2R)-N-(1-benzyl-4-cyanopiperidin-4-yl)-2-(cyclohexylmethyl)-4-(morpholin-4-yl)-4-oxobutanamide; Homo sapiens [Wiener 2010c]
- (2R)-N-(1-cyanocyclopropyl)-2-(cyclohexylmethyl)-4-(morpholin-4-yl)-4-oxobutanamide; Homo sapiens [Wiener 2010c]
- (2R)-N-(1-cyanocyclopropyl)-2-(cyclohexylmethyl)-4-morpholin-4-yl-4-oxobutanamide; Homo sapiens [Bekkali 2007]
- (2R)-N-(4-cyano-1-methylpiperidin-4-yl)-2-(cyclohexylmethyl)-4-(morpholin-4-yl)-4-oxobutanamide; Homo sapiens [Wiener 2010c]
- (2R)-N-(cyanomethyl)-2-[4'-[4-(2-hydroxy-2-methylpropyl)-1-piperazinyl][1,1'-biphenyl]-3-yl]-4-methylpentanamide (IC50 above 0.01 mM); Homo sapiens [Robichaud 2003]
- (2R)-N-(cyanomethyl)-2-[4'-[4-(2-hydroxyethyl)-1-piperazinyl][1,1'-biphenyl]-3-yl]-4-methylpentanamide (IC50: 609 nM); Homo sapiens [Robichaud 2003]
- (2R)-N-(cyanomethyl)-4-methyl-2-[4'-(1-piperazinyl)-[1,1'-biphenyl]-3-yl]pentanamide (IC50: 2010 nM); Homo sapiens [Robichaud 2003]
- (2R)-N-(cyanomethyl)-4-methyl-2-[4'-(1H-tetraazol-5-yl)-1,1'-biphenyl-3-yl]pentanamide (IC50 above 0.01 mM); Homo sapiens [Robichaud 2003]
- (2R)-N-(cyanomethyl)-4-methyl-2-[4'-(4-methyl-1-piperazinyl)[1,1'-biphenyl]-3-yl]pentanamide (IC50: 3931 nM); Homo sapiens [Robichaud 2003]
- (2R)-N-(cyanomethyl)-4-methyl-2-[4'-(4-pyrimidinyl)[1,1'-biphenyl]-3-yl]pentanamide (IC50: 1365 nM); Homo sapiens [Robichaud 2003]
- (2R)-N-(cyanomethyl)-4-methyl-2-[4'-[4-(2-oxopropyl)-piperazin-1-yl]-1,1'-biphenyl-3-yl]pentanamide (IC50: 2364 nM); Homo sapiens [Robichaud 2003]
- (2R)-N-[(1R)-2-(benzyloxy)-1-cyanoethyl]-2-(cyclohexylmethyl)-4-(morpholin-4-yl)-4-oxobutanamide; Homo sapiens [Wiener 2010c]
- (2R)-N-[(1R)-2-(benzyloxy)-1-cyanoethyl]-2-(cyclohexylmethyl)-4-morpholin-4-yl-4-oxobutanamide; Homo sapiens [Bekkali 2007]
- (2R)-N-[(1R)-2-[(4-chlorobenzyl)oxy]-1-cyanoethyl]-2-(cyclohexylmethyl)-4-morpholin-4-yl-4-oxobutanamide; Homo sapiens [Bekkali 2007]
- (2R)-N-[(1S)-1-(cyclohexylmethyl)-2-[[(1S)-1-methyl-2-[[4-(trifluoromethoxy)phenyl]amino]ethyl]amino]-2-oxoethyl]tetrahydrofuran-2-carboxamide; Rattus norvegicus [Tully 2006c]
- (2R)-N-[(1S)-1-(cyclohexylmethyl)-2-[[(1S)-1-methyl-2-[[4-(trifluoromethoxy)phenyl]amino]ethyl]amino]-2-oxoethyl]tetrahydrofuran-2-carboxamide (IC50: 18 nM); Homo sapiens [Tully 2006a]
- (2R)-N-[(1S)-1-(cyclohexylmethyl)-2-oxo-2-[(2-[[4-(trifluoromethoxy)phenyl]amino]ethyl)amino]ethyl]tetrahydrofuran-2-carboxamide (IC50: 658 nM); Homo sapiens [Tully 2006a]
- (2R)-N-[(1S)-1-cyano-3-phenylpropyl]-2-(cyclohexylmethyl)-4-morpholin-4-yl-4-oxobutanamide; Homo sapiens [Bekkali 2007]
- (2R)-N-[(1S)-2-methyl-1-([[4-(trifluoromethoxy)phenyl]amino]methyl)propyl]-2-(2-morpholin-4-yl-2-oxoethyl)-5-phenylpentanamide; Homo sapiens [Chatterjee 2007]
- (2R)-N-[(1S)-2-methyl-1-([[4-(trifluoromethoxy)phenyl]amino]methyl)propyl]-4-morpholin-4-yl-4-oxo-2-(2-phenylethyl)butanamide; Homo sapiens [Chatterjee 2007]
- (2R)-N-[(3R)-1-benzyl-3-cyanopiperidin-4-yl]-2-(cyclohexylmethyl)-4-morpholin-4-yl-4-oxobutanamide; Homo sapiens [Bekkali 2007]
- (2R)-N-[(3R)-3-cyano-1-(1-methylethyl)pyrrolidin-3-yl]-2-(cyclohexylmethyl)-4-morpholin-4-yl-4-oxobutanamide; Homo sapiens [Bekkali 2007]

References:
[Cywin 2003] Cywin, C.L.; Firestone, R.A.; McNeil, D.W.; Grygon, C.A.; Crane, K.M.; White, D.M.; Kinkade, P.R.; Hopkins, J.L.; Davidson, W.; Labadia, M.E.; Wildeson, J.; Morelock, M.M.; Peterson, J.D.; Raymond, E.L.; Brown, M.L.; Spero, D.M. The design of potent hydrazones and disulfides as cathepsin S inhibitors (2003), Bioorg. Med. Chem., 11, 733-740.
[Dahl 2001] Dahl, S.W.; Halkier, T.; Lauritzen, C.; Dolenc, I.; Pedersen, J.; Turk, V.; Turk, B. Human recombinant Pro-dipeptidyl peptidase I (cathepsin C) can be activated by cathepsins L and S but not by autocatalytic processing (2001), Biochemistry, 40, 1671-1678.
[Robichaud 2003] Robichaud, J.; Oballa, R.; Prasit, P.; Falgueyret, J.P.; Percival, M.D.; Wesolowski, G.; Rodan, S.B.; Kimmel, D.; Johnson, C.; Bryant, C.; Venkatraman, S.; Setti, E.; Mendonca, R.; Palmer, J.T. A novel class of nonpeptidic biaryl inhibitors of human cathepsin K (2003), J. Med. Chem., 46, 3709-3727.
[Brömme 1989] Brömme, D.; Steinert, A.; Friebe, S.; Fittkau, S.; Wiederanders, B.; Kirschke, H. The specificity of bovine spleen cathepsin S. A comparison with rat liver cathepsins L and B (1989), Biochem. J., 264, 475-481.
[Kirschke 1989] Kirschke, H.; Wiederanders, B.; Brömme, D.; Rinne, A. Cathepsin S from bovine spleen. Purification, distribution, intracellular localization and action on proteins (1989), Biochem. J., 264, 467-473.
[Brömme 1993] Brömme, D.; Bonneau, P.R.; Lachance, P.; Wiederanders, B.; Kirschke, H.; Peters, C.; Thomas, D.Y.; Storer, A.C.; Vernet, T. Functional expression of human cathepsin S in Saccharomyces cerevisiae. Purification and characterization of the recombinant enzyme (1993), J. Biol. Chem., 268, 4832-4838.
[Cheng 2006] Cheng, X.W.; Kuzuya, M.; Nakamura, K.; Di, Q.; Liu, Z.; Sasaki, T.; Kanda, S.; Jin, H.; Shi, G.P.; Murohara, T.; Yokota, M.; Iguchi, A. Localization of cysteine protease, cathepsin S, to the surface of vascular smooth muscle cells by association with integrin alphanubeta3 (2006), Am. J. Pathol., 168, 685-694.
[Gustin 2005] Gustin, D.J.; Sehon, C.A.; Wei, J.; Cai, H.; Meduna, S.P.; Khatuya, H.; Sun, S.; Gu, Y.; Jiang, W.; Thurmond, R.L.; Karlsson, L.; Edwards, J.P. Discovery and SAR studies of a novel series of noncovalent cathepsin S inhibitors (2005), Bioorg. Med. Chem. Lett., 15, 1687-1691.
[Liu 2005] Liu, H.; Tully, D.C.; Epple, R.; Bursulaya, B.; Li, J.; Harris, J.L.; Williams, J.A.; Russo, R.; Tumanut, C.; Roberts, M.J.; Alper, P.B.; He, Y.; Karanewsky, D.S. Design and synthesis of arylaminoethyl amides as noncovalent inhibitors of cathepsin S. Part 1 (2005), Bioorg. Med. Chem. Lett., 15, 4979-4984.
[Alper 2006] Alper, P.B.; Liu, H.; Chatterjee, A.K.; Nguyen, K.T.; Tully, D.C.; Tumanut, C.; Li, J.; Harris, J.L.; Tuntland, T.; Chang, J.; Gordon, P.; Hollenbeck, T.; Karanewsky, D.S. Arylaminoethyl amides as noncovalent inhibitors of cathepsin S. Part 2: optimization of P1 and N-aryl (2006), Bioorg. Med. Chem. Lett., 16, 1486-1490.
[Tully 2006a] Tully, D.C.; Liu, H.; Alper, P.B.; Chatterjee, A.K.; Epple, R.; Roberts, M.J.; Williams, J.A.; Nguyen, K.T.; Woodmansee, D.H.; Tumanut, C.; Li, J.; Spraggon, G.; Chang, J.; Tuntland, T.; Harris, J.L.; Karanewsky, D.S. Synthesis and evaluation of arylaminoethyl amides as noncovalent inhibitors of cathepsin S. Part 3: heterocyclic P3 (2006), Bioorg. Med. Chem. Lett., 16, 1975-1980.
[Liu 2004] Liu, W.; Spero, D.M. Cysteine protease cathepsin S as a key step in antigen presentation (2004), Drug News Perspect., 17, 357-363.
[Boes 2005] Boes, M.; van der Wel, N.; Peperzak, V.; Kim, Y.M.; Peters, P.J.; Ploegh, H. In vivo control of endosomal architecture by class II-associated invariant chain and cathepsin S (2005), Eur. J. Immunol., 35, 2552-2562.
[Shen 2004] Shen, L.; Sigal, L.J.; Boes, M.; Rock, K.L. Important role of cathepsin S in generating peptides for TAP-independent MHC class I crosspresentation in vivo (2004), Immunity, 21, 155-165.
[Wang 2006] Wang, B.; Sun, J.; Kitamoto, S.; Yang, M.; Grubb, A.; Chapman, H.A.; Kalluri, R.; Shi, G.P. Cathepsin S controls angiogenesis and tumor growth via matrix-derived angiogenic factors (2006), J. Biol. Chem., 281, 6020-6029.
[Beers 2005] Beers, C.; Burich, A.; Kleijmeer, M.J.; Griffith, J.M.; Wong, P.; Rudensky, A.Y. Cathepsin S controls MHC class II-mediated antigen presentation by epithelial cells in vivo (2005), J. Immunol., 174, 1205-1212.
[Rueckrich 2006] Rueckrich, T.; Brandenburg, J.; Cansier, A.; Mueller, M.; Stevanovic, S.; Schilling, K.; Wiederanders, B.; Beck, A.; Melms, A.; Reich, M.; Driessen, C.; Kalbacher, H. Specificity of human cathepsin S determined by processing of peptide substrates and MHC class II-associated invariant chain (2006), Biol. Chem., 387, 1503-1511.
[Tully 2006c] Tully, D.C.; Liu, H.; Chatterjee, A.K.; Alper, P.B.; Epple, R.; Williams, J.A.; Roberts, M.J.; Woodmansee, D.H.; Masick, B.T.; Tumanut, C.; Li, J.; Spraggon, G.; Hornsby, M.; Chang, J.; Tuntland, T.; Hollenbeck, T.; Gordon, P.; Harris, J.L.; Karanewsky, D.S. Synthesis and SAR of arylaminoethyl amides as noncovalent inhibitors of cathepsin S: P3 cyclic ethers (2006), Bioorg. Med. Chem. Lett., 16, 5112-5117.
[Bekkali 2007] Bekkali, Y.; Thomson, D.S.; Betageri, R.; Emmanuel, M.J.; Hao, M.H.; Hickey, E.; Liu, W.; Patel, U.; Ward, Y.D.; Young, E.R.; Nelson, R.; Kukulka, A.; Brown, M.L.; Crane, K.; White, D.; Freeman, D.M.; Labadia, M.E.; Wildeson, J.; Spero, D.M. Identification of a novel class of succinyl-nitrile-based cathepsin S inhibitors (2007), Bioorg. Med. Chem. Lett., 17, 2465-2469.
[Chatterjee 2007] Chatterjee, A.K.; Liu, H.; Tully, D.C.; Guo, J.; Epple, R.; Russo, R.; Williams, J.; Roberts, M.; Tuntland, T.; Chang, J.; Gordon, P.; Hollenbeck, T.; Tumanut, C.; Li, J.; Harris, J.L. Synthesis and SAR of succinamide peptidomimetic inhibitors of cathepsin S (2007), Bioorg. Med. Chem. Lett., 17, 2899-2903.
[Gauthier 2007] Gauthier, J.Y.; Black, W.C.; Courchesne, I.; Cromlish, W.; Desmarais, S.; Houle, R.; Lamontagne, S.; Li, C.S.; Masse, F.; McKay, D.J.; Ouellet, M.; Robichaud, J.; Truchon, J.F.; Truong, V.L.; Wang, Q.; Percival, M.D. The identification of potent, selective, and bioavailable cathepsin S inhibitors (2007), Bioorg. Med. Chem. Lett., 17, 4929-4933.
[Chang 2007] Chang, W.W.; Wu, H.; Yeh, C.; Wu, C.; Chang, J. Lysosomal cysteine proteinase cathepsin S as a potential target for anti-cancer therapy (2007), J. Cancer Mol., 3, 5-14.
[Patterson 2006] Patterson, A.W.; Wood, W.J.; Hornsby, M.; Lesley, S.; Spraggon, G.; Ellman, J.A. Identification of selective, nonpeptidic nitrile inhibitors of cathepsin S using the substrate activity screening method (2006), J. Med. Chem., 49, 6298-6307.
[Akahoshi 2007] Akahoshi, N.; Murashima, Y.L.; Himi, T.; Ishizaki, Y.; Ishii, I. Increased expression of the lysosomal protease cathepsin S in hippocampal microglia following kainate-induced seizures (2007), Neurosci. Lett., 429, 136-141.
[Clark 2007] Clark, A.K.; Yip, P.K.; Grist, J.; Gentry, C.; Staniland, A.A.; Marchand, F.; Dehvari, M.; Wotherspoon, G.; Winter, J.; Ullah, J.; Bevan, S.; Malcangio, M. Inhibition of spinal microglial cathepsin S for the reversal of neuropathic pain (2007), Proc. Natl. Acad. Sci. USA, 104, 10655-10660.
[Cheng 2008] Cheng, F.C.; Feng, J.J.; Chen, K.H.; Imanishi, H.; Fujishima, M.; Takekoshi, H.; Naoki, Y.; Shimoda, M. Chlorella powder inhibits the activities of peptidase cathepsin S, PLA2, cyclooxygenase-2, thromboxane synthase, tyrosine phosphatases, tumor necrosis factor-alpha converting enzyme, calpain and kinases (2008), Int. J. Food Sci. Nutr., 60 Suppl 1, 89-98.
[de Nooijer 2009] de Nooijer, R.; Bot, I.; von der Thuesen, J.H.; Leeuwenburgh, M.A.; Overkleeft, H.S.; Kraaijeveld, A.O.; Dorland, R.; van Santbrink, P.J.; van Heiningen, S.H.; Westra, M.M.; Kovanen, P.T.; Jukema, J.W.; van der Wall, E.E.; van Berkel, T.J.; Shi, G.P.; Biessen, E.A. Leukocyte cathepsin S is a potent regulator of both cell and matrix turnover in advanced atherosclerosis (2009), Arterioscler. Thromb. Vasc. Biol., 29, 188-194.
[Irie 2008a] Irie, O.; Ehara, T.; Iwasaki, A.; Yokokawa, F.; Sakaki, J.; Hirao, H.; Kanazawa, T.; Teno, N.; Horiuchi, M.; Umemura, I.; Gunji, H.; Masuya, K.; Hitomi, Y.; Iwasaki, G.; Nonomura, K.; Tanabe, K.; Fukaya, H.; Kosaka, T.; Snell, C.R.; Hallett, A. Discovery of selective and nonpeptidic cathepsin S inhibitors (2008), Bioorg. Med. Chem. Lett., 18, 3959-3962.
[Irie 2008b] Irie, O.; Yokokawa, F.; Ehara, T.; Iwasaki, A.; Iwaki, Y.; Hitomi, Y.; Konishi, K.; Kishida, M.; Toyao, A.; Masuya, K.; Gunji, H.; Sakaki, J.; Iwasaki, G.; Hirao, H.; Kanazawa, T.; Tanabe, K.; Kosaka, T.; Hart, T.W.; Hallett, A. 4-Amino-2-cyanopyrimidines: novel scaffold for nonpeptidic cathepsin S inhibitors (2008), Bioorg. Med. Chem. Lett., 18, 4642-4646.
[Irie 2008c] Irie, O.; Kosaka, T.; Kishida, M.; Sakaki, J.; Masuya, K.; Konishi, K.; Yokokawa, F.; Ehara, T.; Iwasaki, A.; Iwaki, Y.; Hitomi, Y.; Toyao, A.; Gunji, H.; Teno, N.; Iwasaki, G.; Hirao, H.; Kanazawa, T.; Tanabe, K.; Hiestand, P.C.; Malcangio, M.; Fox, A.J.; Bevan, S.J.; Yaqoob, M.; Culshaw, A.J.; Hart, T.W.; Hallet, A. Overcoming hERG issues for brain-penetrating cathepsin S inhibitors: 2-cyanopyrimidines. Part 2 (2008), Bioorg. Med. Chem. Lett., 18, 5280-5284.
[Polyakova 2009] Polyakova, O.; Dear, D.; Stern, I.; Martin, S.; Hirst, E.; Bawumia, S.; Nash, A.; Dodson, G.; Bronstein, I.; Bayley, P.M. Proteolysis of prion protein by cathepsin S generates a soluble beta-structured intermediate oligomeric form, with potential implications for neurotoxic mechanisms (2009), Eur. Biophys. J., 38, 209-218.
[Seo 2009] Seo, H.R.; Bae, S.; Lee, Y.S. Radiation-induced cathepsin S is involved in radioresistance (2009), Int. J. Cancer, 124, 1794-1801.
[Luetzner 2008] Luetzner, N.; Kalbacher, H. Quantifying cathepsin S activity in antigen presenting cells using a novel specific substrate (2008), J. Biol. Chem., 283, 36185-36194.
[Markt 2008] Markt, P.; McGoohan, C.; Walker, B.; Kirchmair, J.; Feldmann, C.; De Martino, G.; Spitzer, G.; Distinto, S.; Schuster, D.; Wolber, G.; Laggner, C.; Langer, T. Discovery of novel cathepsin S inhibitors by pharmacophore-based virtual high-throughput screening (2008), J. Chem. Inf. Model., 48, 1693-1705.
[Irie 2008d] Irie, O.; Kosaka, T.; Ehara, T.; Yokokawa, F.; Kanazawa, T.; Hirao, H.; Iwasaki, A.; Sakaki, J.; Teno, N.; Hitomi, Y.; Iwasaki, G.; Fukaya, H.; Nonomura, K.; Tanabe, K.; Koizumi, S.; Uchiyama, N.; Bevan, S.J.; Malcangio, M.; Gentry, C.; Fox, A.J.; Yaqoob, M.; Culshaw, A.J.; Allan Hallett, A.J. Discovery of orally bioavailable cathepsin S inhibitors for the reversal of neuropathic pain (2008), J. Med. Chem., 51, 5502-5505.
[Williams 2009] Williams, A.S.; Eynott, P.R.; Leung, S.Y.; Nath, P.; Jupp, R.; De Sanctis, G.T.; Resnick, R.; Adcock, I.M.; Chung, K.F. Role of cathepsin S in ozone-induced airway hyperresponsiveness and inflammation (2009), Pulm. Pharmacol. Ther., 22, 27-32.
[Coppini 2010] Coppini, L.P.; Barros, N.M.; Oliveira, M.; Hirata, I.Y.; Alves, M.F.; Paschoalin, T.; Assis, D.M.; Juliano, M.A.; Puzer, L.; Broemme, D.; Carmona, A.K. Plasminogen hydrolysis by cathepsin S and identification of derived peptides as selective substrate for cathepsin V and cathepsin L inhibitor (2010), Biol. Chem., 391, 561-570.
[Ameriks 2009b] Ameriks, M.K.; Cai, H.; Edwards, J.P.; Gebauer, D.; Gleason, E.; Gu, Y.; Karlsson, L.; Nguyen, S.; Sun, S.; Thurmond, R.L.; Zhu, J. Pyrazole-based arylalkyne cathepsin S inhibitors. Part II: optimization of cellular potency (2009), Bioorg. Med. Chem. Lett., 19, 6135-6139.
[Wiener 2010a] Wiener, J.J.; Wickboldt, A.T.; Wiener, D.K.; Lee-Dutra, A.; Edwards, J.P.; Karlsson, L.; Nguyen, S.; Sun, S.; Jones, T.K.; Grice, C.A. Discovery and SAR of novel pyrazole-based thioethers as cathepsin S inhibitors. Part 2: Modification of P3, P4, and P5 regions (2010), Bioorg. Med. Chem. Lett., 20, 2375-2378.
[Wiener 2010c] Wiener, J.J.; Sun, S.; Thurmond, R.L. Recent advances in the design of cathepsin S inhibitors (2010), Curr. Top. Med. Chem., 10, 717-732.
[Oliveira 2010] Oliveira, M.; Torquato, R.J.; Alves, M.F.; Juliano, M.A.; Broemme, D.; Barros, N.M.; Carmona, A.K. Improvement of cathepsin S detection using a designed FRET peptide based on putative natural substrates (2010), Peptides, 31, 562-567.
[Kim 2010] Kim, N.Y.; Ahn, S.J.; Lee, A.R.; Seo, J.S.; Kim, M.S.; Kim, J.K.; Chung, J.K.; Lee, H.H. Cloning, expression analysis and enzymatic characterization of cathepsin S from olive flounder (Paralichthys olivaceus) (2010), Comp. Biochem. Physiol. B, 157, 238-247.
[Sun 2016] Sun, B.G.; Chi, H. Cathepsin S of Sciaenops ocellatus identification, transcriptional expression and enzymatic activity (2016), Int. J. Biol. Macromol., 82, 76-82 .
[Oresic Bender 2015] Oresic Bender, K.; Ofori, L.; van der Linden, W.A.; Mock, E.D.; Datta, G.K.; Chowdhury, S.; Li, H.; Segal, E.; Sanchez Lopez, M.; Ellman, J.A.; Figdor, C.G.; Bogyo, M.; Verdoes, M. Design of a highly selective quenched activity-based probe and its application in dual color imaging studies of cathepsin S activity localization (2015), J. Am. Chem. Soc., 137, 4771-4777 .